MNXR104228: N-acetylglucosamine-6-sulfatase, lysosomal

Reaction: Heparan sulfate, degradation product 11 + H2O = Heparan sulfate, degradation product 12 + sulfate
Not balanced or not checked.
Compounds:
- Heparan sulfate, degradation product 11 (MNXM11755; biggM:hs_deg11)
- H2O (WATER; mnx:WATER), H2O, charge 0, SMILES [H]O[H]
- Heparan sulfate, degradation product 12 (MNXM11756; biggM:hs_deg12)
- sulfate (MNXM58; chebi:16189), O4S, charge -2, SMILES O=S(=O)([O-])[O-]

The same reaction in each source database:
- BiGG S6TASE3ly (N-acetylglucosamine-6-sulfatase, lysosomal): H+ + Heparan sulfate, degradation product 12 + Sulfate = H2O H2O + Heparan sulfate, degradation product 11
